CCR4-NOT mRNA deadenylase complex, CNOT6-CNOT8 variant
Organism: Homo sapiens
Complex Portal accession: CPX-2849
Also called: Carbon catabolite repression 4 (Ccr4)-negative on TATA-less (NOT) complex

Major cellular mRNA deadenylase complex at least in part by removing polyA tails that protect mRNA transcripts from degradation. Involved in the regulation of the cell cycle, chromatin modification, activation and inhibition of transcription initiation, control of transcription elongation, RNA export, nuclear RNA surveillance, and DNA damage repair in the nucleus. The CNOT4 ubiquitin ligase only weakly associates with the complex but is required for optimal deadenylation activity by the full CCR4-NOT complex.

Properties: CNOT1 functions as a modular scaffold to provide binding sites for the CNOT10-CNOT11 module at its N terminus, the CNOT8 catalytic module and CNOT9 in its middle region and the CNOT2 and CNOT3 subunits at the C terminus. N-terminal extensions of CNOT2 and CNOT3 wrap to form a heterodimer and also form an extended interface with CNOT1.

Gene Ontology: poly(A)-specific ribonuclease activity (GO:0004535); nuclear-transcribed mRNA poly(A) tail shortening (GO:0000289); CCR4-NOT complex (GO:0030014)

Components:
CNOT1 (CCR4-NOT transcription complex subunit 1, UniProt A5YKK6)
magnesium(2+) (CHEBI:18420)
divalent metal cation (CHEBI:60240)
CNOT3 (CCR4-NOT transcription complex subunit 3, UniProt O75175)
CNOT4 (CCR4-NOT transcription complex subunit 4, UniProt O95628)
CNOT9 (CCR4-NOT transcription complex subunit 9, UniProt Q92600)
CNOT12 (CCR4-NOT transcription complex subunit 12, UniProt Q9C0C2)
CNOT10 (CCR4-NOT transcription complex subunit 10, UniProt Q9H9A5)
CNOT2 (CCR4-NOT transcription complex subunit 2, UniProt Q9NZN8)
CNOT8 (CCR4-NOT transcription complex subunit 8, UniProt Q9UFF9)
CNOT11 (CCR4-NOT transcription complex subunit 11, UniProt Q9UKZ1)
CNOT6 (CCR4-NOT transcription complex subunit 6, UniProt Q9ULM6)

EC: 3.1.13.4
Reactome: R-HSA-429896
PDB structures: 5fu6, 4GMJ, 4c0d, 7ax1
Evidence: biological system reconstruction evidence based on inference from background scientific knowledge used in manual assertion (ECO:0005547)
References: PMID 19558367, PMID 24121232, PMID 31320642, PMID 33138308